4-Methylumbelliferyl sulfate (cpd08402) in ModelSEED biochemistry

formula C10H7O6S, charge -1, mass 255.0; SMILES Cc1cc(=O)oc2cc(OS(=O)(=O)[O-])ccc12; InChIKey FUYLLJCBCKRIAL-UHFFFAOYSA-M

Synonyms: 4-Methylumbelliferone sulfate; 4-methyl-2-oxo-2H-1-benzopyran-7-yl sulfate; 4-methyl-2-oxo-2H-chromen-7-yl sulfate; 4-methylumbelliferone sulfate

KEGG C11585; ChEBI 144581

Formed in:
- H2O [inside] + ATP [inside] + 4-Methylumbelliferyl sulfate [inside] => ADP [inside] + Phosphate [inside] + H+ [inside] + 4-Methylumbelliferyl sulfate [outside] (rxn55039)